The Adipogenin (Adig) Family (TC 9.B.434)
=========================================

Transporter Classification Database family. Class 9: Incompletely Characterized Transport Systems; subclass 9.B: Putative transport proteins. 3 transport systems.

9.B.434.1.1  Adipogenin (Adig) of 80 aas with one N-terminal TMS. Up-regulation of adipogenin (Adig), an adipocyte plasma transmembrane protein of 80 aas and one N-terminal TMS during adipogenesis, has been documented (Hong et al. 2005). Characterization of Adig null mice has suggested roles for adipogenin in the regulation of fat mass accrual and leptin secretion (Alvarez-Guaita et al. 2021). The gene for ADIG (also known as the Small Adipocyte Factor 1) is highly upregulated during 3T3-L1 in vitro adipogenesis, and it is markedly enriched in adipose tissues. Its expression in 3T3-L1 adipocytes is positively regulated by insulin and glucose. (Ren et al. 2016). Adipogenin overexpression enhances fat accumulation of bovine myosatellite cells (Liu et al. 2017).
  Example: Adig of Homo sapiens
  Protein: ADIG (Q0VDE8) - Adipogenin - Homo sapiens (Human) - 1 TMS - Membrane / Single-pass membrane protein

9.B.434.1.2  Adipogenin of 220 aas and 3 TMSs. The N-terminal residues and one TMS are homologous to human adipogenin, and this region of the protein show appreciable sequence similarity with 1.A.127.1.2 and 1.A.127.1.3, both SARS-CoV viroporins.
  Example: Adipogenin of Pogona vitticeps (central bearded dragon)
  Protein: XP_020654090.1 - adipogenin - Pogona vitticeps - 3 TMS

9.B.434.1.3  Adipogenin of 141 aas and 1 N-terminal TMS.
  Example: Adipogenin of Lonchura striata domestica (Bengalese finch)
  Protein: XP_021391155.1 - adipogenin - Lonchura striata domestica - 1 TMS